Caption: Non native routes obtained using CMPF by avoiding the glycolysis pathway.
Paper: CMPF: Class-switching minimized pathfinding in metabolic networks. Kevin Lim, et al. BMC Bioinformatics. 2012;13(Suppl 17):S17-S17. PMC3521384, Figure 10
Pathway figure: Non native routes obtained using CMPF by avoiding the glycolysis pathway
